Thromboinflammation, Increased
Key event 1916, AOP-Wiki

Level of organisation: Organ
Upstream events: Platelet-neutrophil interactions, Increased

Part of:
- Endothelial cell dysfunction leading to thromboinflammation (AOP 412, as adverse outcome)